L-proline biosynthesis in Mycobacterium bovis (strain BCG / Tokyo 172 / ATCC 35737 / TMC 1019)

Class: Amino-acid biosynthesis

Sub-pathway: L-glutamate 5-semialdehyde from L-glutamate
Step 1 of 2: Glutamate 5-kinase, gene proB (JTY_2453), UniProt C1AEQ6, EC 2.7.2.11
  L-glutamate + ATP = L-glutamyl 5-phosphate + ADP [RHEA:14877]
  Location: Cytoplasm
  Evidence for the pathway: by sequence model
Step 2 of 2: Gamma-glutamyl phosphate reductase, gene proA (JTY_2438), UniProt C1AQZ3, EC 1.2.1.41
  L-glutamate 5-semialdehyde + phosphate + NADP(+) = L-glutamyl 5-phosphate + NADPH + H(+) [RHEA:19541]
  Location: Cytoplasm
  Function: Catalyzes the NADPH-dependent reduction of L-glutamate 5-phosphate into L-glutamate 5-semialdehyde and phosphate. The product spontaneously undergoes cyclization to form 1-pyrroline-5-carboxylate.
  Evidence for the pathway: by sequence model
